# Rv0681 regulon

Organism: Mycobacterium tuberculosis H37Rv
Source: Abasy Atlas

Activated targets (1):
- Rv3531c, hypothetical protein: weak evidence

Targets with no stated sign (5):
- hsaA, flavin-dependent monooxygenase oxygenase subunit HsaA: weak evidence
- hmp, 3-ketosteroid-9-alpha-hydroxylase reductase subunit: weak evidence
- cyp125, steroid C26-monooxygenase: weak evidence
- fadA5, acetyl-CoA acetyltransferase FadA: weak evidence
- ppe61, PPE family protein PPE61: weak evidence

Regulator gene: transcriptional regulator
